Regulon: MetR regulon
Species: Hahella chejuensis KCTC 2396
Database: RegPrecise 3
Biological process: Methionine biosynthesis
Effector: Homocysteine
Regulator family: LysR
Regulator locus tag: HCH_01175
Regulog: MetR - Oceanospirillales/Alteromonadales
Regulator type: Transcription factor
Regulation mode: repressor (activator)
Size: 2 genes in 2 operons
Method: comparative genomics reconstruction; positions are relative to the first gene's start codon

Regulated operons:
- metR. Sites: ATGTTAATATTTCAT at -47 (score 4.5); ATTAAATAAATTCAT at -26 (score 4.6). Genes: metR (HCH_01175): Homocysteine-responsive transcriptional regulator of methionine metabolism, LysR family.
- metE. Sites: ATGAATTTATTTAAT at -91 (score 4.6); ATGAAATATTAACAT at -70 (score 4.5). Genes: metE (HCH_01174): 5-methyltetrahydropteroyltriglutamate--homocysteine methyltransferase (EC 2.1.1.14).
